Organism: Escherichia coli K-12 MG1655
EC: 3.5.1.28
Location: Secreted (Potential)
General function: Involved in N-acetylmuramoyl-L-alanine amidase activity
Specific function: Cell-wall hydrolase probably involved in cell-wall hydrolysis, septation or recycling

Pathways
Cationic antimicrobial peptide (CAMP) resistance (eco01503)

Metabolites
L-Alanine; L-alanine-D-glutamate-meso-2,6-diaminoheptanedioate; L-Alanine-D-glutamate-meso-2,6-diaminoheptanedioate-D-alanine; N-Acetyl-D-glucosamine(anhydrous)N-Acetylmuramic acid; N-Acetyl-D-glucosamine(anhydrous)N-Acetylmuramyl-tetrapeptide; N-Acetyl-D-glucosamine(anhydrous)N-Acetylmuramyl-tripeptide; N-Acetyl-D-muramoate; N-Acetylmuramoyl-Ala; Water

Gene Ontology
Function: catalytic activity; hydrolase activity; hydrolase activity, acting on carbon-nitrogen (but not peptide) bonds; hydrolase activity, acting on carbon-nitrogen (but not peptide) bonds, in linear amides; N-acetylmuramoyl-L-alanine amidase activity
Process: aminoglycan metabolic process; carbohydrate metabolic process; glycosaminoglycan metabolic process; metabolic process; peptidoglycan catabolic process; peptidoglycan metabolic process; polysaccharide metabolic process; primary metabolic process

References
PMID 9278503, PMID 16738553, PMID 17218314

Protein: N-acetylmuramoyl-L-alanine amidase AmiC (amiC, b2817, UniProt P63883)